MNXR119202: reaction in the MetaNetX namespace

Reaction: O-aminobenzaldehyde + H(+) + O2 + NADPH = 2,1-benzoxazole + NADP(+) + 2 H2O
Mass and charge balanced.
Compounds:
- O-aminobenzaldehyde (MNXM147240; metacycM:CPD-16172), C7H7NO, charge 0, SMILES NC1=CC=CC=C1C=O
- H(+) (MNXM1; mnx:PROTON), H, charge 1, SMILES [H+]
- O2 (MNXM735438; chebi:15379), O2, charge 0, SMILES O=O
- NADPH (MNXM738702; chebi:57783), C21H26N7O17P3, charge -4, SMILES NC(=O)C1=CN([C@@H]2O[C@H](COP(=O)([O-])OP(=O)([O-])OC[C@H]3O[C@@H](N4C=NC5=C4N=CN=C5N)[C@H](OP(=O)([O-])[O-])[C@@H]3O)[C@@H](O)[C@H]2O)C=CC1
- 2,1-benzoxazole (MNXM34268; chebi:51555), C7H5NO, charge 0, SMILES C1=CC2=CON=C2C=C1
- NADP(+) (MNXM5; chebi:58349), C21H25N7O17P3, charge -3, SMILES NC(=O)C1=CC=C[N+]([C@@H]2O[C@H](COP(=O)([O-])OP(=O)([O-])OC[C@H]3O[C@@H](N4C=NC5=C4N=CN=C5N)[C@H](OP(=O)([O-])[O-])[C@@H]3O)[C@@H](O)[C@H]2O)=C1
- H2O (WATER; mnx:WATER), H2O, charge 0, SMILES [H]O[H]
EC numbers: 1.14.13

The same reaction in each source database:
- MetaCyc RXN-15188: O-aminobenzaldehyde + dioxygen + NADPH + H+ => anthranil + NADP+ + 2 H2O
- ModelSEED rxn40981: NADPH + O2 + H+ + O-aminobenzaldehyde = 2 H2O + NADP + 2,1-benzoxazole
